EC 1.14.18.3: methane monooxygenase (particulate) (BRENDA) (part 4 of 4)
Reaction: methane + quinol + O2 = methanol + quinone + H2O

Protein in uncultured bacterium: Q1EPW5, Q1EPW6 (Q1EPW5: fragment; most closely related to Methylobacter sp. strain BB5.1 and Methylocaldum szegediense; Q1EPW6: fragment; most closely related to Methylobacter sp. strain BB5.1 and Methylocaldum szegediense) [Hayashi 2007]; D0FK34, D0FK37, D0FK39, D0FK43, D0FK44, D0FK45, D0FK53, D0FK57, D0FK58, D0FK59, D0FK61, D0FK62, D0FK63, D0FK65, D0FK67, D0FKJ4, D0FKK3, D0FKS0, D0FL26, D0FL48 [Rastogi 2009]
Substrates and products in uncultured bacterium: methane + reduced acceptor + H* + O2 -> methanol + acceptor + H2O [Rastogi 2009]
Source tissue in uncultured bacterium: from aerobic methanotrophic community of a smooth-functioning biogas plant running on cattle dung [Rastogi 2009]
Cloning in uncultured bacterium: pmoA cloned in pGEM-T Easy vector and transformed into Escherichia coli JM109 high-efficiency competent cells [Rastogi 2009]
Names used in uncultured bacterium: particulate methane monooxygenase [Hayashi 2007]; particulate methane monooxygenase A [Rastogi 2009]; PmoA [Rastogi 2009]

Protein in uncultured Alphaproteobacteria bacterium: A0A1L2D5S6 [Wang 2017b]
Cloning in uncultured Alphaproteobacteria bacterium: gene pmoA, design of a highly degenerate primer targeting copper-containing membrane-bound monooxygenase genes for community analysis of methane- and ammonia-oxidizing bacteria, two-step PCR strategy employing a tagged highly degenerate primer (THDP), designated THDP-PCR, method development and optimization, overview. DNA and amino acid sequence determination and analysis, phylogenetic analysis [Wang 2017b]
Application in uncultured Alphaproteobacteria bacterium: analysis (gene pmoA, which encodes the key subunit of the pMMO enzyme is commonly used as functional biomarker for surveying aerobic methane or ammonia oxidizers in the environment) [Wang 2017b]; environmental protection (gene pmoA, which encodes the key subunit of the pMMO enzyme is commonly used as functional biomarker for surveying aerobic methane or ammonia oxidizers in the environment) [Wang 2017b]
Names used in uncultured Alphaproteobacteria bacterium: copper-containing membrane-bound monooxygenase [Wang 2017b]; CuMMO [Wang 2017b]; pMMO [Wang 2017b]; PmoA [Wang 2017b]

Protein in uncultured Gammaproteobacteria bacterium: A0A1L2D5S1 [Wang 2017b]
Cloning in uncultured Gammaproteobacteria bacterium: gene pmoA, design of a highly degenerate primer targeting copper-containing membrane-bound monooxygenase genes for community analysis of methane- and ammonia-oxidizing bacteria, two-step PCR strategy employing a tagged highly degenerate primer (THDP), designated THDP-PCR, method development and optimization, overview. DNA and amino acid sequence determination and analysis, phylogenetic analysis [Wang 2017b]
Application in uncultured Gammaproteobacteria bacterium: analysis (gene pmoA, which encodes the key subunit of the pMMO enzyme is commonly used as functional biomarker for surveying aerobic methane or ammonia oxidizers in the environment) [Wang 2017b]; environmental protection (gene pmoA, which encodes the key subunit of the pMMO enzyme is commonly used as functional biomarker for surveying aerobic methane or ammonia oxidizers in the environment) [Wang 2017b]
Names used in uncultured Gammaproteobacteria bacterium: copper-containing membrane-bound monooxygenase [Wang 2017b]; CuMMO [Wang 2017b]; pMMO [Wang 2017b]; PmoA [Wang 2017b]

Protein in Methylotuvimicrobium japanense: pmoB (Q25BV2), pmoA (Q25BV3), pmoC (Q25BV4), mmoD (Q25BV9), mmoZ (Q25BW0), mmoY (Q25BW2), mmoX (Q25BW3) (pmoB (Q25BV2), pmoA (Q25BV3), pmoC (Q25BV4): pMMO protein B, pMMO protein A, and pMMO protein C; mmoD (Q25BV9), mmoZ (Q25BW0), mmoY (Q25BW2), mmoX (Q25BW3): sMMO subunit component D and sMMO subunit gamma and sMMO subunit beta and sMMO subunit alpha) [Nakamura 2007]
Substrates and products in Methylotuvimicrobium japanense: methane + reduced acceptor + H* + O2 -> methanol + acceptor + H2O [Nakamura 2007]
Localisation in Methylotuvimicrobium japanense: membrane [Nakamura 2007]
Names used in Methylotuvimicrobium japanense: particulate methane monooxygenase [Nakamura 2007]; pMMO [Nakamura 2007]; sMMO [Nakamura 2007]; soluble methane monooxygenase [Nakamura 2007]

Protein in Soil bacterium: studied in [Angel 2009]
Substrates and products in Soil bacterium: methane + reduced acceptor + H* + O2 -> methanol + acceptor + H2O (pmoA cluster JR3 may be the most important methane oxidizer for arid soils) [Angel 2009]
Source tissue in Soil bacterium: from microorganisms from arid and hyperarid soils in the Negev Desert, Israel [Angel 2009]
Names used in Soil bacterium: particulate methane monooxygenase [Angel 2009]; pMMO [Angel 2009]; PmoA [Angel 2009]

Protein in Candidatus Methylomirabilis oxyfera: studied in [Wu 2012]
Cofactors in Candidatus Methylomirabilis oxyfera: NADH [Wu 2012]; NADPH [Wu 2012]
Localisation in Candidatus Methylomirabilis oxyfera: cytoplasmic membrane [Wu 2012]
Names used in Candidatus Methylomirabilis oxyfera: particulate methane monooxygenase [Wu 2012]; pMMO [Wu 2012]

Protein in Methylovulum miyakonense: pmoC (E1CBW9), pmoA (E1CBX0), pmoB (E1CBX1) (pmoC (E1CBW9): G-subunit; pmoA (E1CBX0): A-subunit; pmoB (E1CBX1): B-subunit) [Iguchi 2010]
Metals and ions in Methylovulum miyakonense: Cu2+ the enzyme possesses a dicopper center [Iguchi 2010]
Localisation in Methylovulum miyakonense: membrane [Iguchi 2010]
Names used in Methylovulum miyakonense: particulate methane monooxygenase [Iguchi 2010]; pMMO [Iguchi 2010]

Protein in Methylococcus capsulatus M: studied in [Vasilev 2006, Tumanova 2008, Gvozdev 2008]
Natural substrates and products in Methylococcus capsulatus M: methane + reduced acceptor + H* + O2 -> methanol + acceptor + H2O [Vasilev 2006]
Substrates and products in Methylococcus capsulatus M: Mn2+ + H2O2 -> ? [Vasilev 2006, Gvozdev 2008]; methane + reduced acceptor + H* + O2 -> methanol + acceptor + H2O [Gvozdev 2008]

Protein in Methylocapsa aurea: studied in [Dunfield 2010]
Localisation in Methylocapsa aurea: membrane [Dunfield 2010]
Names used in Methylocapsa aurea: particulate methane monooxygenase [Dunfield 2010]; pMMO [Dunfield 2010]

Protein in Methylacidiphilum kamchatkense: studied in [Erikstad 2012]
Expression in Methylacidiphilum kamchatkense: down-regulated (a 10fold downregulation of the pmoA2 gene is observed when Methylacidiphilum kamchatkense strain Kam1 is grown on methanol as carbon and energy source. The expression of the other three pmoA genes is also affected by the substrate switch from methane to methanol, but to a lesser extent than pmoA2) [Erikstad 2012]
Names used in Methylacidiphilum kamchatkense: particulate methane monooxygenase [Erikstad 2012]; pMMO [Erikstad 2012]

Protein in Methylocystis sp. Rockwell: studied in [Sirajuddin 2014, Ross 2017, Zhang 2017b]
Natural substrates and products in Methylocystis sp. Rockwell: methane + quinol + O2 -> methanol + quinone + H2O [Sirajuddin 2014]
Substrates and products in Methylocystis sp. Rockwell: methane + duroquinol + O2 -> methanol + duroquinone + H2O [Sirajuddin 2014]; methane + quinol + O2 -> methanol + quinone + H2O (methane activation occurs at the Cu centers of particulate methane monooxygenase) [Zhang 2017b]

Protein in Methylomicrobium album BG8: studied in [Murrell 2000]
Natural substrates and products in Methylomicrobium album BG8: methane + duroquinol + O2 -> methanol + duroquinone + H2O [Murrell 2000]; unlike the sMMO, the pMMO enzyme has relatively narrow substrate specificity, oxidising alkanes and alkenes of up to five carbons but not aromatic compounds [Murrell 2000]

Protein in Methylotuvimicrobium japanense NI: pmoB (Q25BV2), pmoA (Q25BV3), pmoC (Q25BV4), mmoD (Q25BV9), mmoZ (Q25BW0), mmoY (Q25BW2), mmoX (Q25BW3) (pmoB (Q25BV2), pmoA (Q25BV3), pmoC (Q25BV4): pMMO protein B, pMMO protein A, and pMMO protein C; mmoD (Q25BV9), mmoZ (Q25BW0), mmoY (Q25BW2), mmoX (Q25BW3): sMMO subunit component D and sMMO subunit gamma and sMMO subunit beta and sMMO subunit alpha) [Nakamura 2007]
Substrates and products in Methylotuvimicrobium japanense NI: methane + reduced acceptor + H* + O2 -> methanol + acceptor + H2O [Nakamura 2007]

Protein in Methylocystis sp. Sc2: studied in [Baani 2008]
Substrates and products in Methylocystis sp. Sc2: methane + reduced acceptor + H* + O2 -> methanol + acceptor + H2O [Baani 2008]

Protein in Methylococcus capsulatus ATCC 33009: studied in [Chan 2011]
Substrates and products in Methylococcus capsulatus ATCC 33009: propylene + duroquinol + O2 -> propylene oxide + duroquinone + H2O [Chan 2011]

Protein in Methylococcus capsulatus Bath.: studied in [Ross 2017, Larsen 2016]
Natural substrates and products in Methylococcus capsulatus Bath.: methane + quinol + O2 -> methanol + quinone + H2O (Methylococcus capsulatus (Bath) is a methanotroph that possesses both a membrane-embedded (pMMO) and a soluble methane monooxygenase (sMMO). Major changes takes place in the respiratory chain between pMMO- and sMMO-producing cells. Quinones are predominantly used as the electron donors for methane oxidation by pMMO. During production of particulate methane monooxygenase, the majority of quinones are directed to methane oxidation) [Larsen 2016]

Protein in Methylosinus trichosporium IMV 3011: studied in [Xin 2002]

Protein in Methylococcus capsulatus HD6T: studied in [Zhang 2009]

Protein in Methylovulum miyakonense HT12: pmoC (E1CBW9), pmoA (E1CBX0), pmoB (E1CBX1) (pmoC (E1CBW9): G-subunit; pmoA (E1CBX0): A-subunit; pmoB (E1CBX1): B-subunit) [Iguchi 2010]

Protein in Methylacidiphilum kamchatkense Kam1: studied in [Erikstad 2012]

Protein in Methylomonas sp. EMGL16-1: A0A250DVS3 (pmoA encoding the alpha-subunit of particulate methane monooxygenase) [Nguyen 2017]

References:
[Murrell 2000] Murrell, J.C.; Gilbert, B.; McDonald, I.R. Molecular biology and regulation of methane monooxygenase (2000), Arch. Microbiol., 173, 325-332.
[Xin 2002] Xin, J.Y.; Cui, J.R.; Hu, X.X.; Li, S.B.; Xia, C.G.; Zhu, L.M.; Wang, Y.Q. Particulate methane monooxygenase from Methylosinus trichosporium is a copper-containing enzyme (2002), Biochem. Biophys. Res. Commun., 295, 182-186.
[Vasilev 2006] Vasilev, V.I.; Tikhonova, T.V.; Gvozdev, R.I.; Tukhvatullin, I.A.; Popov, V.O. Optimization of solubilization and purification procedures for the hydroxylase component of membrane-bound methane monooxygenase from Methylococcus capsulatus strain M (2006), Biochemistry (Moscow), 71, 1329-1335.
[Nakamura 2007] Nakamura, T.; Hoaki, T.; Hanada, S.; Maruyama, A.; Kamagata, Y.; Fuse, H. Soluble and particulate methane monooxygenase gene clusters in the marine methanotroph Methylomicrobium sp. strain NI (2007), FEMS Microbiol. Lett., 277, 157-164.
[Baani 2008] Baani, M.; Liesack, W. Two isozymes of particulate methane monooxygenase with different methane oxidation kinetics are found in Methylocystis sp. strain SC2 (2008), Proc. Natl. Acad. Sci. USA, 105, 10203-10208.
[Hayashi 2007] Hayashi, T.; Kaneko, R.; Tanahashi, M.; Naganuma, T. Molecular diversity of the genes encoding ammonia monooxygenase and particulate methane monooxygenase from deep-sea sediments (2007), Res. J. Microbiol., 2, 530-537.
[Tumanova 2008] Tumanova, L.V.; Tukhvatullin, I.A.; Burbaev, D.S.; Gvozdev, R.I.; Andersson, K.K. The binuclear iron site of membrane-bound methane hydroxylase from Methylococcus capsulatus (strain M) (2008), Russ. J. Bioorg. Chem., 34, 177-185.
[Zhang 2009] Zhang, Y.; Xin, J.; Chen, L.; Xia, C. The methane monooxygenase intrinsic activity of kinds of methanotrophs (2009), Appl. Biochem. Biotechnol., 157, 431-441.
[Gvozdev 2008] Gvozdev, R.; Tukhvatullin, I.; Tumanova, L. Purification and properties of membrane-bound methane hydroxylase from Methylococcus capsulatus (Strain M) (2008), Biol. Bull., 35, 161-169.
[Angel 2009] Angel, R.; Conrad, R. In situ measurement of methane fluxes and analysis of transcribed particulate methane monooxygenase in desert soils (2009), Environ. Microbiol., 11, 2598-2610.
[Rastogi 2009] Rastogi, G.; Ranade, D.; Yeole, T.; Gupta, A.; Patole, M.; Shouche, Y. Novel methanotroph diversity evidenced by molecular characterization of particulate methane monooxygenase A (pmoA) genes in a biogas reactor (2009), Microbiol. Res., 164, 536-544.
[Iguchi 2010] Iguchi, H.; Yurimoto, H.; Sakai, Y. Soluble and particulate methane monooxygenase gene clusters of the type I methanotroph Methylovulum miyakonense HT12 (2010), FEMS Microbiol. Lett., 312, 71-76.
[Dunfield 2010] Dunfield, P.F.; Belova, S.E.; Vorobev, A.V.; Cornish, S.L.; Dedysh, S.N. Methylocapsa aurea sp. nov., a facultative methanotroph possessing a particulate methane monooxygenase, and emended description of the genus Methylocapsa (2010), Int. J. Syst. Evol. Microbiol., 60, 2659-2664.
[Chan 2011] Chan, S.I.; Nguyen, H.H.; Chen, K.H.; Yu, S.S. Overexpression and purification of the particulate methane monooxygenase from Methylococcus capsulatus (Bath) (2011), Methods Enzymol., 495, 177-193.
[Erikstad 2012] Erikstad, H.A.; Jensen, S.; Keen, T.J.; Birkeland, N.K. Differential expression of particulate methane monooxygenase genes in the verrucomicrobial methanotroph Methylacidiphilum kamchatkense Kam1 (2012), Extremophiles, 16, 405-409.
[Wu 2012] Wu, M.L.; van Alen, T.A.; van Donselaar, E.G.; Strous, M.; Jetten, M.S.; van Niftrik, L. Co-localization of particulate methane monooxygenase and cd1 nitrite reductase in the denitrifying methanotroph Candidatus Methylomirabilis oxyfera (2012), FEMS Microbiol. Lett., 334, 49-56.
[Wang 2017b] Wang, J.G.; Xia, F.; Zeleke, J.; Zou, B.; Rhee, S.K.; Quan, Z.X. An improved protocol with a highly degenerate primer targeting copper-containing membrane-bound monooxygenase genes for community analysis of methane- and ammonia-oxidizing bacteria (2017), FEMS Microbiol. Ecol., 93, fiw244 .
[Sirajuddin 2014] Sirajuddin, S.; Barupala, D.; Helling, S.; Marcus, K.; Stemmler, T.L.; Rosenzweig, A.C. Effects of zinc on particulate methane monooxygenase activity and structure (2014), J. Biol. Chem., 289, 21782-21794 .
[Ross 2017] Ross, M.O.; Rosenzweig, A.C. A tale of two methane monooxygenases (2017), J. Biol. Inorg. Chem., 22, 307-319 .
[Nguyen 2017] Nguyen, N.L.; Yu, W.J.; Yang, H.Y.; Kim, J.G.; Jung, M.Y.; Park, S.J.; Roh, S.W.; Rhee, S.K. A novel methanotroph in the genus Methylomonas that contains a distinct clade of soluble methane monooxygenase (2017), J. Microbiol., 55, 775-782 .
[Larsen 2016] Larsen, O.; Karlsen, O.A. Transcriptomic profiling of Methylococcus capsulatus (Bath) during growth with two different methane monooxygenases (2016), MicrobiologyOpen, 5, 254-267 .
[Zhang 2017b] Zhang, S.; Karthikeyan, R.; Fernando, S. Low-temperature biological activation of methane structure, function and molecular interactions of soluble and particulate methane monooxygenases (2017), Rev. Environ. Sci. Biotechnol., 16, 611-623 .